Curated chemical-gene interactions, Comparative Toxicogenomics Database
Organism: Cavia porcellus

The compound results in decreased expression of mRNA:
- DSPP (PMID 28266088)

The compound results in decreased expression of protein:
- DSPP (PMID 28266088)

Interactions in context:
- [Sodium Fluoride co-treated with the compound] results in decreased expression of DSPP mRNA (PMID 28266088)
- [Sodium Fluoride co-treated with the compound] results in decreased expression of DSPP protein (PMID 28266088)

Compound: Aluminum Chloride (MeSH D000077410)
